EC 1.14.19.10: icosanoyl-CoA 5-desaturase (BRENDA)
MetaCyc pathways: (5Z)-icosenoate biosynthesis

Protein:
- cv. MF164, var. Ross; Limnanthes alba subsp. alba [Slabaugh 2015]

Natural substrates and products:
- very long chain fatty acids are desaturated at the DELTA5 position; Limnanthes alba subsp. alba [Slabaugh 2015]
- icosanoyl-CoA + 2 ferrocytochrome b5 + O2 + 2 H+ -> (Z)-icos-5-enoyl-CoA + 2 ferricytochrome b5 + 2 H2O; Limnanthes alba subsp. alba [Slabaugh 2015]

Cofactors:
- cytochrome b5; Limnanthes alba subsp. alba [Slabaugh 2015]

Function:
- meadowfoam seed oil is the richest known source of DELTA5 monounsaturated fatty acids and presently the sole commercial source of DELTA5-unsaturated very long chain fatty acids, a high 20:1DELTA5 phenotype of meadowfoam oil; Limnanthes alba subsp. alba [Slabaugh 2015]
- evolution (the enzyme is a member of the large DELTAa9-FADS-like or ADS subfamily found in eukaryotes including vertebrates, insects, higher plants and fungi, as well as a wide range of bacteria. These non-heme, iron-containing, endoplasmic reticulum membrane-bound enzymes exhibit a diversity of subcellular localization, lipid substrate utilization, regiospecificity, and biological function); Limnanthes alba subsp. alba [Slabaugh 2015]
- metabolism (mapping genes in meadowfoam glucosinolate metabolism, overview); Limnanthes alba subsp. alba [Slabaugh 2015]

Localisation:
- the enzyme lacks a chloroplastic transit peptide; Limnanthes alba subsp. alba [Slabaugh 2015]

Source tissue:
- embryo (the enzyme is highly expressed in mid-development embryos); Limnanthes alba subsp. alba [Slabaugh 2015]
- seed; Limnanthes alba subsp. alba [Slabaugh 2015]

Cloning:
- gene DELTA5DS, gene mapping and genotyping, Construction and annotation of a developing embryo cDNA library, gene DELTA5DS DNA and amino acid sequence determination and analysis, sequence comparisons, RT-PCR enzyme expression analysis; Limnanthes alba subsp. alba [Slabaugh 2015]

Names used:
- acyl-CoA DELTA5 desaturase; Limnanthes alba subsp. alba [Slabaugh 2015]
- Delta-5 acyl-CoA desaturase; Limnanthes alba subsp. alba [Slabaugh 2015]
- DELTA5 desaturase; Limnanthes alba subsp. alba [Slabaugh 2015]
- DELTA5DS; Limnanthes alba subsp. alba [Slabaugh 2015]

References:
[Slabaugh 2015] Slabaugh, M.; Cooper, L.; Kishore, V.; Knapp, S.; Kling, J. Genes affecting novel seed constituents in Limnanthes alba Benth transcriptome analysis of developing embryos and a new genetic map of meadowfoam (2015), PeerJ, 2015, e915 .